Organism: Homo sapiens
Assembly: Heterotetramer

Components:
- IGHA1 (Immunoglobulin heavy constant alpha 1, UniProt P01876), 2 copies
- IGLC6 (Immunoglobulin lambda constant 6, UniProt P0CF74), 2 copies

Reactome: R-HSA-1479277
Evidence: biological system reconstruction evidence based on inference from background scientific knowledge used in manual assertion (ECO:0005547)
References: PMID 20176268

Complex: IgA1 - Ig lambda 6 immunoglobulin complex, constant regions
Complex Portal accession: CPX-6960
Also called: IgA antibody complex

Membrane-bound or secreted glycoprotein produced by B lymphocytes. In the recognition phase of humoral immunity, the membrane-bound immunoglobulins serve as receptors which, upon binding of a specific antigen, trigger the clonal expansion and differentiation of B lymphocytes into immunoglobulin-secreting plasma cells. Secreted immunoglobulins (also known as antibodies) mediate the effector phase of humoral immunity, which results in the elimination of bound antigens. IgA is the major immunoglobulin class in body secretions such as saliva and breast milk and protects mucosal surfaces from toxins, virus and bacteria by direct neutralization or by prevention of binding to the mucosal surface. Predominantly a monomer in serum, secretory IgA, is a dimer (sometimes trimer and tetramer) associated with a J-chain (P01591) and another polypeptide chain, the secretory component polymeric Ig receptor, PIGR (P01833-PRO_0000014901).

Properties: Immunoglobulins consist of two heavy (H) and two light (L) chain subunits. All subunits both contain extracellular constant and variable domains; the variable domains are omitted from this entry as they are unique to each B cell. The antigen binding site is formed by three regions of sequence variability (the complementarity determining regions, or CDRs) of one heavy chain pairing with the three CDRs of its associated light chain. The variable domains are assembled by a process called V-(D)-J rearrangement and can then be subjected to somatic hypermutations which, after exposure to antigen and selection, allow affinity maturation for a particular antigen. Thus, each immunoglobulin has two antigen binding sites with remarkable affinity for a specific antigen. The CH3 domains of IgA have short tailpieces to which the J-chain binds via disulfide bonds whilst the secretory component is disulfide bonded to one of the CH2 domains of the dimer.

Gene Ontology: plasma membrane (GO:0005886); adaptive immune response (GO:0002250); antigen binding (GO:0003823); immunoglobulin receptor binding (GO:0034987); B cell receptor signaling pathway (GO:0050853); extracellular space (GO:0005615); IgA immunoglobulin complex (GO:0071745)